Pathway figure: Up-regulation of RAD51 in 8-MOP-treated cells
Paper: Homologous recombination is essential for RAD51 up-regulation in Saccharomyces cerevisiae following DNA crosslinking damage. Yuval Cohen, et al. Nucleic Acids Res. 2002 Mar 1;30(5):1224-1232. PMC101242, F7
Possible Homo sapiens genes, matched automatically to the figure's text: RAD50, RAD51, RAD52

Caption: A model for up-regulation of RAD51 in 8-MOP-treated cells. The Rad53-dependent DNA damage signal transduction cascade (left) and repair events (right) leading to up-regulation of RAD51. The 8-MOP photolesion (represented as a diagonal bar between the DNA strands) is either not processed or is incompletely processed by NER, leading to a blocked replication fork resulting in a DSB followed by channeling into homologous recombination or TLS. Passage through the homologous recombination pathway generates intermediates that act as a signal for up-regulation of RAD51. The absence of homologous recombination eliminates RAD51 up-regulation but has no effect on Rad53 phosphorylation or cell cycle changes (see Discussion). Lesions processed by TLS do not generate a signal for RAD51 up-regulation. Proteins lacking in relevant mutants are marked in accordance with their respective pathways. At the same time, a signal is transmitted through the Rad53-dependent DNA damage signal transduction cascade, resulting in cell cycle arrest. This signal is necessary, but insufficient, for RAD51 up-regulation. Neither signal can compensate for the other, demonstrating that both are equally needed.
